Ligand: Triamcinolone
Organism: Homo sapiens

Receptors in cell-cell communication lists:
1. NR3C1 (Glucocorticoid receptor): listed by MetaLinksDB; metabolite binding; score 952; metabolite activation
2. NR3C2 (Mineralocorticoid receptor): listed by MetaLinksDB; metabolite inhibition; score 700; metabolite activation